Reaction: beta-D-arabinopyranose (MNXM1369504) [side 1] + H(+) (MNXM1) [side 1] + ADP (MNXM40333) [side 1] + phosphate (MNXM9) [side 1] = beta-D-arabinopyranose (MNXM1369504) [side 2] + ATP (MNXM3) [side 1] + H2O (WATER) [side 1]
Mass and charge balanced. Transport between compartments.

The same reaction in each source database:
- ModelSEED: H2O [inside] + ATP [inside] + beta-D-arabinopyranose [outside] = ADP [inside] + Phosphate [inside] + H+ [inside] + beta-D-arabinopyranose [inside]
- VMH: Water [cytosol] + ATP [cytosol] + D-Arabinose [extracellular] => h [cytosol] + ADP [cytosol] + hydrogenphosphate [cytosol] + D-Arabinose [cytosol]
- VMH: Water [cytosol] + ATP [cytosol] + D-Arabinose [periplasm] => h [cytosol] + ADP [cytosol] + hydrogenphosphate [cytosol] + D-Arabinose [cytosol]

Names: monosaccharide-transporting ATPase; 3.6.3.17-RXN.ce.metaexp.CPD-12049_CPD-12049; ATP phosphohydrolase (monosaccharide-importing)
EC numbers: 3.6.3.17 (Transferred entry: 7.5.2.8)
Source identifiers: ModelSEED rxn18394, VMH ARB_Dabc, VMH ARB_Dabcpp
MetaNetX MNXR174716
